4,4',4''-(4-propyl-((1)H)-pyrazole-1,3,5-triyl) tris-phenol
Gallus gallus, Comparative Toxicogenomics Database, MeSH C486184

4,4',4''-(4-propyl-((1)H)-pyrazole-1,3,5-triyl) tris-phenol results in increased expression of mRNA:
- APOV1 (PMID 21420409)

Interactions in context:
- 4,4',4''-(4-propyl-((1)H)-pyrazole-1,3,5-triyl) tris-phenol inhibits the reaction [bisphenol A results in decreased expression of ESR1 mRNA] (PMID 34363818)
- 4,4',4''-(4-propyl-((1)H)-pyrazole-1,3,5-triyl) tris-phenol inhibits the reaction [bisphenol A results in decreased expression of HMOX1 mRNA] (PMID 34363818)
- 4,4',4''-(4-propyl-((1)H)-pyrazole-1,3,5-triyl) tris-phenol inhibits the reaction [bisphenol A results in decreased expression of NFE2L2 mRNA] (PMID 34363818)
- 4,4',4''-(4-propyl-((1)H)-pyrazole-1,3,5-triyl) tris-phenol inhibits the reaction [bisphenol A results in decreased expression of NQO1 mRNA] (PMID 34363818)

Effects on cell and tissue processes:
- 4,4',4''-(4-propyl-((1)H)-pyrazole-1,3,5-triyl) tris-phenol inhibits the reaction [[bisphenol A affects reactive oxygen species metabolic process] which results in increased abundance of Reactive Oxygen Species], in Granulosa Cells, Cells, Cultured, Intracellular Space (PMID 34363818)
